# P2RY14
Organism: Homo sapiens
Identifier: Q15391
Protein name: P2Y purinoceptor 14

Regulation collected from pathway and interaction resources:
QRFP (Orexigenic neuropeptide QRFP) activates P2RY14 [EMBRACE, Fantom5, HPMR, Ramilowski2015, Wang, connectomeDB2020, iTALK; PMID 12714592]
E2F4 (Transcription factor E2F4) regulates transcription of P2RY14 [HTRIdb; PMID 17531812]
FOXP3 (Forkhead box protein P3) regulates transcription of P2RY14 [HTRIdb; PMID 20554955]
18068 acts on P2RY14 [Guide2Pharma; PMID 19339661]
6031 acts on P2RY14 [Guide2Pharma; PMID 19759354]

Intercellular roles and location: cell surface, extracellular, plasma membrane, plasma membrane transmembrane, receptor, transmembrane